Target sites and inhibitors of the NFKB pathway used in GBM
Nuclear factor-κB in glioblastoma: insights into regulators and targeted therapy. Kirk E. Cahill, et al. Neuro Oncol. 2016 Mar;18(3):329-339. PMC4767244, F5

Target sites and inhibitors of the NF-κB pathway used in GBM. NF-κB signaling can be targeted at multiple points to block activity, and a wide range of both specific and nonspecific agents have been used for NF-κB inhibition in GBM. The IκK complex is the primary regulation point of NF-κB activity and has been targeted by the largest number of agents. Downstream of IκK, IκBα degradation has been blocked in GBM using either the IκB super repressor or, more nonspecifically, with proteasome inhibitors. Depletion of individual NF-κB subunits has also been examined using RNA interference.
